Pathway figure: Interaction between intestinal inflammation and metabolic reprogramming in colorectal cancer (CRC)
Paper: Deciphering the metabolic landscape of colorectal cancer through the lens of AhR-mediated intestinal inflammation. Jasmine Swain, et al. Discov Oncol. 2025 Dec;16(NA). PMC11889322, F2

Caption: The interaction between intestinal inflammation and metabolic reprogramming in colorectal cancer (CRC). Chronic inflammation, caused by immune cell infiltration and cytokine secretion, activates critical oncogenic pathways including nuclear factor kappa B (NF-κB) signaling and reactive oxygen species (ROS) production. These pathways initiate and maintain metabolic changes, including increased glycolysis, disrupted amino acid metabolism, and lipid reconfiguration. The resultant metabolic environment facilitates tumor proliferation and establishes a feedback mechanism that supports inflammation, thereby advancing CRC progression
